Transferred to 1.14.21.4
EC 1.1.3.35
Class: Oxidoreductases > Acting on the CH-OH group of donors > With oxygen as acceptor

[Comment]
- Transferred entry: salutaridine synthase. Now EC 1.14.21.4, salutaridine synthase

[History]
- EC 1.1.3.35 created 1999, deleted 2002
